# TRMT10A-FTO complex

Organism: Homo sapiens
Source: CORUM
Cell line: HEK293T cells
Purification: coimmunoprecipitation; cross-linking study
Reference: PMID 32213595

A tRNA methyltransferase, TRMT10A, interacts with an mRNA demethylase FTO (ALKBH9), both in vitro and inside cells. TRMT10A installs N 1-methylguanosine (m1G) in tRNA, and FTO performs demethylation on N 6-methyladenosine (m6A) and N 6,2'-O-dimethyladenosine (m6Am) in mRNA.This complex has a dual role: methylation of the ninth G on several tRNAs and demethylation of certain mRNAs through FTO. TRMT10A:FTO target mRNAs appeared to be enriched with codons corresponding to likely tRNA targets of TRMT10A. (PMID:33683402)

Subunits (2):
- TRMT10A (tRNA methyltransferase 10A): tRNA methyltransferase 10 homolog A
- FTO (FTO alpha-ketoglutarate dependent dioxygenase): Alpha-ketoglutarate-dependent dioxygenase FTO

Functions: tRNA methylation; DNA demethylase activity
